The role of COP1 in the BR signaling pathway
Beyond Light: Insights Into the Role of Constitutively Photomorphogenic1 in Plant Hormonal Signaling. Wenjing Wang, et al. Front Plant Sci. 2019;10:557. PMC6532413, F3

The role of COP1 in the BR signaling pathway. Under the light conditions, COP1 is transported out of the nucleus, leading to enhanced HY5/HYH accumulation and increased expression of genes involved in photomorphogenesis, COP1 also induces MSBP1 accumulation, which can thereby interfere with the function of BRI1/BAK1 and affect the transduction of BR signals. Meanwhile, COP1 suppression of BIN2 and pBZR1 is reversed, positively affecting BR signal transduction while GATA2 is activated to promote photomorphogenesis. In the dark, accumulation of COP1 in the nucleus inhibits the activities of positive photomorphogenesis regulators (such as HY5); on the other hand, COP1 might also enhance the suppression of negative regulators in the BR signal, thus promoting the expression of genes in skotomorphogenesis.

Candidate Homo sapiens genes, from OCR of the figure and alias matching: COP1, BIN2, BAK1, TNFSF14, GATA2
